MNXR191650: reaction in the MetaNetX namespace

Reaction: (2S)-3-[(2S)-3,5-dioxo-4-[(2E,4R,6R,8E,10E,12E)-4,6,12-trimethyltetradeca-2,8,10,12-tetraenoyl]pyrrolidin-2-yl]-2-hydroxy-2-methylpropanoate = sch210971
Mass and charge balanced.
Compounds:
- (2S)-3-[(2S)-3,5-dioxo-4-[(2E,4R,6R,8E,10E,12E)-4,6,12-trimethyltetradeca-2,8,10,12-tetraenoyl]pyrrolidin-2-yl]-2-hydroxy-2-methylpropanoate (MNXM1129005; chebi:167907), C25H33NO6, charge -2, SMILES C/C=C(C)/C=C/C=C/C[C@@H](C)C[C@@H](C)/C=C/C(=O)[C-]1C(=O)N[C@@H](C[C@](C)(O)C(=O)[O-])C1=O
- sch210971 (MNXM1370968; metacycM:CPD-18284), C25H33NO6, charge -2, SMILES C/C=C(/C)[C@@H]1C=C[C@@H]2C[C@H](C)C[C@H](C)[C@H]2[C@@H]1/C([O-])=C1/C(=O)N[C@H](C[C@](C)(O)C(=O)[O-])C1=O
EC numbers: 5.5.1

The same reaction in each source database:
- MetaCyc RXN-16961: Dieckmann product 2 => sch210971
